Target: ICOS (CD278)
Class: protein
Family: CD molecules; Other immune checkpoint proteins
Genes: human ICOS; mouse Icos; rat Icos

Ligands:
feladilimab (antibody, binding; pKd 9.0; monkey)
feladilimab (antibody, binding; pKd 8.9; human)